prolyl aminopeptidase (EC 3.4.11.5): catalytic mechanism

Proline iminopeptidases belong to serine peptidase family S33. They catalyse the removal of an N-terminal proline residue from peptides with high specificity. The bacterial Xanthomonas citri enzyme is thought to be involved in proline metabolism and sensitivity to ascamycin (has ascamycin dealanylating activity). The archaeal Tricorn> protease interacting factor 1 (F1) from is responsible for the cleavage of hydrophobic peptides which are generated by tricorn peptidase. It cleaves H-Pro-AMC as well as a wide spectrum of amino acid substrates and including several peptide substrates without a proline at the N-terminus. The mechanism of the serine proteases is commonly believed to be among the best understood of all enzymes. As their name suggests, they are involved in hydrolysis of proteins using a serine nucleophile.
Reference protein: Proline iminopeptidase, pip (P52279) of Xanthomonas citri (Xanthomonas campestris pv. citri)
Reaction: Dipeptide (Xaa-Pro) (CHEBI:4635) + water (CHEBI:15377) => proline (CHEBI:26271) + alpha-amino acid (CHEBI:33704)

Catalytic residues:
- Trp111 (Trp111 in PDB 1azw chain A, CATH 3.40.50.1820), main-N: electrostatic stabiliser
- Asp266 (Asp266 in PDB 1azw chain A, CATH 3.40.50.1820): electrostatic stabiliser
- His294 (His294 in PDB 1azw chain A, CATH 3.40.50.1820): electrostatic stabiliser, proton shuttle (general acid/base)
- Ser110 (Ser110 in PDB 1azw chain A, CATH 3.40.50.1820): covalent catalysis, proton shuttle (general acid/base)
- Gly43 (Gly43 in PDB 1azw chain A, CATH 3.40.50.1820), main-N: electrostatic stabiliser

Mechanism proposal 1 (rating 3 of 3): The key feature of the mechanism is the presence of the catalytic triad of serine, histidine and aspartate. Serine, having been deprotonated by histidine, attacks the carbonyl of the substrate. The negatively charged tetrahedral intermediate is stabilised by the oxyanion hole, while the positive charge on histidine is stabilised by the aspartate residue. When the tetrahedral intermediate collapses, the amide bond of the substrate is broken. The acylenzyme intermediate is hydrolysed by a water molecule, activated by histidine, to release the product and restore the enzyme to its active state.
Step 1. 
References: Structure of proline iminopeptidase from Xanthomonas campestris pv. citri: a prototype for the prolyl oligopeptidase family (PMID:9427736); Crystal Structure of Prolyl Aminopeptidase from Serratia marcescens (PMID:10467172); Molecular dynamics simulations of the acyl-enzyme and the tetrahedral intermediate in the deacylation step of serine proteases (PMID:11948789); Tricorn protease (TRI) interacting factor 1 fromThermoplasma acidophilumis a proline iminopeptidase (PMID:8946961); Structures of the tricorn-interacting aminopeptidase F1 with different ligands explain its catalytic mechanism (PMID:12374735); X-ray Snapshots of Peptide Processing in Mutants of Tricorn-interacting Factor F1 from Thermoplasma acidophilum (PMID:15994304); Studies on the Molecular Docking and Amino Acid Residues Involving in Recognition of Substrate in Proline Iminopeptidase by Site-Directed Mutagenesis (PMID:25957260)
